MNXR144778: peptidoglycan synthesis

Reaction: 20 D-alanine (MNXM1105731) [side 1] + 25 di-trans,octa-cis-undecaprenyl diphosphate (MNXM1364683) [side 2] + 23.02 generic peptidoglycan (mass) (MNXM8645) [side 1] = 25 di-trans,octa-cis-undecaprenyl diphospho-[N-acetyl-alpha-D-glucosaminyl-(1->4)]-N-acetyl-alpha-D-muramoyl-L-alanyl-D-glutamyl-meso-2,6-diaminopimeloyl-D-alanyl-D-alanine (MNXM1370101) [side 2]
Not balanced or not checked. Transport between compartments.

The same reaction in each source database:
- ModelSEED rxn12306 (peptidoglycan synthesis; PEPTIDOSYN-RXN): Undecaprenyl-diphospho-N-acetylmuramoyl--N-acetylglucosamine-L-ala-D-glu-meso-2-6-diaminopimeloyl-D-ala-D-ala [outside] = 0.8 D-Alanine [inside] + Bactoprenyl diphosphate [outside] + 0.9208 generic peptidoglycan (mass) [inside]
